C1qtnf4 mouse PMID:33080044
Organism: Mus musculus
Type: Gene Ontology causal activity model

Activities:
1. activity of C1qtnf4 [mutant phenotype: PMID 33080044]
   is causally upstream of or within step 2 (inflammatory response) [mutant phenotype: PMID 33080044]

2. inflammatory response
   occurs in: macrophage [PMID 33080044]

3. activity of C1qtnf4 [mutant phenotype: PMID 33080044]
   is causally upstream of or within response to lipopolysaccharide [mutant phenotype: PMID 33080044]

4. activity of C1qtnf4 [mutant phenotype: PMID 33080044]
   is causally upstream of or within step 5 (response to wounding) [mutant phenotype: PMID 33080044]

5. response to wounding
   occurs in: lung [PMID 33080044]

6. activity of C1qtnf4 [mutant phenotype: PMID 33080044]
   is causally upstream of or within step 7 (protein import) [mutant phenotype: PMID 33080044]

7. protein import
   input: Tlr4 [PMID 33080044]

8. activity of C1qtnf4 [mutant phenotype: PMID 33080044]
   is causally upstream of or within toll-like receptor 4 signaling pathway [mutant phenotype: PMID 33080044]

9. activity of C1qtnf4 [mutant phenotype: PMID 33080044]
   is causally upstream of or within cytokine production [mutant phenotype: PMID 33080044]

10. activity of C1qtnf4 [mutant phenotype: PMID 33080044]
   is causally upstream of or within macrophage activation [mutant phenotype: PMID 33080044]
Other statements:
- C1qtnf4
- cytokine production
- molecular_function

Gene products: C1qtnf4, Tlr4